Reaction: NAD+ + Methanol <-> NADH + H+ + Formaldehyde (SABIO-RK)

Bacillus methanolicus: methanol dehydrogenase (EC 1.1.1.244).
  - Formaldehyde + NADH + H+ => Methanol + NAD+; rate law Michaelis-Menten; pH 6.7, 50 °C; Vmax 0.0003267 katal g^-1, concentration(NADH) 0.00015 M, Km(Formaldehyde) 0.002 M, concentration(Formaldehyde) 0 to 0.01 M
  - Methanol + NAD+ => NADH + H+ + Formaldehyde; rate law Michaelis-Menten; recombinant; pH 9.5, 50 °C; concentration(Methanol) 0.5 M, Vmax 6.5e-06 katal g^-1, Km(NAD+) 4e-05 M, concentration(Mg2+) 0.005 M, concentration(NAD+) 0 to 0.001 M
  - NAD+ + Methanol => NADH + Formaldehyde + H+; rate law Michaelis-Menten; recombinant; pH 9.5, 50 °C; concentration(Methanol) 0.5 M, Km(NAD+) 3e-05 M, Vmax 1.367e-05 katal g^-1, concentration(NAD+) 0 to 0.001 M, concentration(Mg2+) 0.005 M
  - NAD+ + Methanol => Formaldehyde + NADH + H+; rate law Michaelis-Menten; recombinant; pH 9.5, 50 °C; Vmax 1.517e-05 katal g^-1, Km(NAD+) 3e-05 M, concentration(NAD+) 0 to 0.001 M, concentration(Methanol) 0.5 M, concentration(Mg2+) 0.005 M
  - NAD+ + Methanol => Formaldehyde + H+ + NADH; rate law Michaelis-Menten; recombinant; pH 9.5, 50 °C; Vmax 1.517e-05 katal g^-1, concentration(Methanol) 0.5 M, Km(NAD+) 3e-05 M
  - H+ + NADH + Formaldehyde => Methanol + NAD+; rate law Michaelis-Menten; pH 6.7, 50 °C; Km(NADH) 9e-06 M, concentration(Formaldehyde) 0.01 M, Vmax 9.917e-05 katal g^-1
Bacillus methanolicus: methanol dehydrogenase (EC 1.1.1.244), mdh (P31005). Source: Molecular, biochemical, and functional characterization of a Nudix hydrolase protein that stimulates the activity of a nicotinoprotein alcohol dehydrogenase (PMID 12089158).
  - Methanol + NAD+ => NADH + H+ + Formaldehyde; cofactor Mg2+; rate law Michaelis-Menten; pH 9.5, 50 °C; Km(NAD+) 2e-05 M, Vmax 2.183e-05 katal g^-1, concentration(Methanol) 0.5 M, concentration(NAD+) 0 to 0.001 M, concentration(Mg2+) 0.005 M
Bacillus methanolicus: methanol dehydrogenase (EC 1.1.1.244), mdh (P31005). Source: Identification of a magnesium-dependent NAD(P)(H)-binding domain in the nicotinoprotein methanol dehydrogenase from Bacillus methanolicus (PMID 12351635).
  - Methanol + NAD+ => Formaldehyde + H+ + NADH; cofactor Mg2+, Zn2+; rate law Michaelis-Menten; pH 9.5, 50 °C; Vmax 2.183e-05 katal g^-1, concentration(Methanol) 0.5 M, Km(NAD+) 2e-05 M
  - NAD+ + Methanol => H+ + Formaldehyde + NADH; cofactor Mg2+, Zn2+
  - NAD+ + Methanol => Formaldehyde + H+ + NADH; cofactor Mg2+, Zn2+
  - Methanol + NAD+ => NADH + Formaldehyde + H+; cofactor Mg2+, Zn2+
  - Methanol + NAD+ => H+ + Formaldehyde + NADH; cofactor Mg2+, Zn2+
  - Methanol + NAD+ => H+ + Formaldehyde + NADH; cofactor Zn2+, Mg2+
  - Methanol + NAD+ => NADH + H+ + Formaldehyde; cofactor Zn2+, Mg2+
  - NAD+ + Methanol => Formaldehyde + H+ + NADH; cofactor Mg2+, Zn2+; rate law Michaelis-Menten; recombinant; pH 9.5, 50 °C; concentration(Methanol) 0.5 M, Km(NAD+) 4e-05 M, Vmax 6.5e-06 katal g^-1
  - H+ + NADH + Formaldehyde => NAD+ + Methanol; cofactor Zn2+, Mg2+; rate law Michaelis-Menten; recombinant; pH 6.7, 50 °C; Km(NADH) 1.1e-05 M, Vmax 7.917e-05 katal g^-1, concentration(Formaldehyde) 0.01 M
  - H+ + Formaldehyde + NADH => Methanol + NAD+; cofactor Zn2+, Mg2+
  - Formaldehyde + NADH + H+ => NAD+ + Methanol; cofactor Mg2+, Zn2+
  - Formaldehyde + NADH + H+ => Methanol + NAD+; cofactor Zn2+, Mg2+
  - Formaldehyde + H+ + NADH => NAD+ + Methanol; cofactor Zn2+, Mg2+
  - H+ + NADH + Formaldehyde => Methanol + NAD+; cofactor Mg2+, Zn2+
  - Formaldehyde + H+ + NADH => NAD+ + Methanol; cofactor Mg2+, Zn2+
  - H+ + NADH + Formaldehyde => Methanol + NAD+; cofactor Zn2+, Mg2+; rate law Michaelis-Menten; recombinant; pH 6.7, 50 °C; Vmax 3.5e-05 katal g^-1, concentration(Formaldehyde) 0.01 M, Km(NADH) 1e-05 M
Bacillus methanolicus: methanol dehydrogenase (EC 1.1.1.244), mdh (P31005). Source: Purification and characterization of an activator protein for methanol dehydrogenase from thermotolerant Bacillus spp (PMID 1995643).
  - Methanol + NAD+ => H+ + NADH + Formaldehyde; cofactor Mg2+; rate law Michaelis-Menten; pH 9.5, 50 °C; concentration(Methanol) 0 to 0.5 M, Km(Methanol) 0.0026 M, Vmax 2.167e-05 katal g^-1, concentration(NAD+) 0.002 M, concentration(Mg2+) 0.005 M
  - NAD+ + Methanol => H+ + NADH + Formaldehyde; cofactor Mg2+; rate law Michaelis-Menten; pH 9.5, 50 °C; concentration(Mg2+) 0.005 M, Vmax 2.167e-05 katal g^-1, Keq 8.3e-14 M, Km(Methanol) 0.23 M, concentration(NAD+) 0.002 M, concentration(Methanol) 0 to 0.5 M, kcat/Km(Methanol) 4.1 M^-1 s^-1
  - Formaldehyde + H+ + NADH => Methanol + NAD+; rate law Michaelis-Menten; pH 6.7, 50 °C; Km(Formaldehyde) 0.0007 M, concentration(Formaldehyde) 0 to 0.01 M, concentration(NADH) 0.00015 M, Vmax 19.6
  - Methanol + NAD+ => Formaldehyde + H+ + NADH; cofactor Mg2+; pH 9.5, 50 °C; Km(NAD+) 9e-05 M, concentration(NAD+) 0 to 0.002 M, concentration(Methanol) 0.5 M, concentration(Mg2+) 0.005 M
Bacillus methanolicus: methanol dehydrogenase (EC 1.1.1.244), mdh (P31005), act (Q8KP10), mdh (P31005). Source: Purification and characterization of an activator protein for methanol dehydrogenase from thermotolerant Bacillus spp (PMID 1995643).
  - NAD+ + Methanol => NADH + Formaldehyde + H+; cofactor Mg2+; rate law Biphasic; pH 9.5, 50 °C; Vmax 0.0002 katal g^-1, kcat/Km(Methanol) 108 M^-1 s^-1, concentration(NAD+) 0.002 M, concentration(Methanol) 0 to 0.5 M, concentration(Mg2+) 0.005 M, Vmax 2e-05 katal g^-1, Km(Methanol) 0.14 M, Km(Methanol) 0.008 M, kcat/Km(Methanol) 61 M^-1 s^-1
  - Methanol + NAD+ => NADH + Formaldehyde + H+; cofactor Mg2+; rate law Biphasic; pH 9.5, 50 °C; concentration(NAD+) 0 to 0.002 M, Km(NAD+) 1.5e-05 M, concentration(Mg2+) 0.005 M, concentration(Methanol) 0.5 M, Km(NAD+) 0.00019 M
  - Methanol + NAD+ => H+ + NADH + Formaldehyde; cofactor Mg2+; rate law Michaelis-Menten; pH 9.5, 50 °C; concentration(Methanol) 0.5 M, concentration(Mg2+) 0 to 0.005 M, concentration(NAD+) 0.002 M, Vmax 1.5e-05 M, Km(Mg2+) 8e-05 M
Desulfovibrio gigas: alcohol dehydrogenase (EC 1.1.1.1), Q9R593. Source: Purification and characterization of an oxygen-labile, NAD-dependent alcohol dehydrogenase from Desulfovibrio gigas (PMID 8491707).
  - NADH + Formaldehyde + H+ => Methanol + NAD+; pH 7.5, 30 °C; concentration(NADH) 0.0002 M, Km(Formaldehyde) 0.05 M
Equus caballus: alcohol dehydrogenase (EC 1.1.1.1), P00327. Source: Alpha-isoenzyme of alcohol dehydrogenase from monkey liver. Cloning, expression, mechanism, coenzyme, and substrate specificity (PMID 1618764).
  - NAD+ + Methanol => Formaldehyde + NADH + H+; tissue liver; rate law Random Bi Bi; pH 7.3, 30 °C; concentration(Methanol) 0.111 to 1 M, Km(Methanol) 0.31 M, concentration(NAD+) 0.001 M, kcat 0.16 s^-1
Homo sapiens: alcohol dehydrogenase (EC 1.1.1.1), ADH1B (P00325). Source: A single-residue exchange gives human recombinant beta beta alcohol dehydrogenase gamma gamma isozyme properties (PMID 1572355).
  - Methanol + NAD+ => H+ + NADH + Formaldehyde; tissue liver; recombinant; pH 10, 25 °C; Km(Methanol) 0.0065 M, kcat/Km(Methanol) 21.67 M^-1 s^-1, concentration(NAD+) 0.0024 M, kcat 0.1367 s^-1
  - Methanol + NAD+ => Formaldehyde + NADH + H+; tissue liver
Homo sapiens: alcohol dehydrogenase (EC 1.1.1.1), ADH1B (P00325). Source: Purification and steady-state kinetic characterization of human liver beta 3 beta 3 alcohol dehydrogenase (PMID 2819035).
  - NAD+ + Methanol => Formaldehyde + H+ + NADH; tissue liver
Homo sapiens: alcohol dehydrogenase (EC 1.1.1.1), ADH1B (P00325). Source: Kinetic properties of human liver alcohol dehydrogenase: oxidation of alcohols by class I isoenzymes (PMID 6342669).
  - Methanol + NAD+ => Formaldehyde + NADH + H+; tissue liver; rate law Michaelis-Menten; pH 10, 25 °C; Km(Methanol) 0.006 M, concentration(NAD+) 0.0024 M, kcat/Km(Methanol) 21.67 M^-1 s^-1, kcat 0.1333 s^-1
Homo sapiens: alcohol dehydrogenase (EC 1.1.1.1), ADH1B (P00325), ADH1C (P00326), ADH1B (P00325). Source: Kinetic properties of human liver alcohol dehydrogenase: oxidation of alcohols by class I isoenzymes (PMID 6342669).
  - NAD+ + Methanol => H+ + NADH + Formaldehyde; tissue liver; rate law Michaelis-Menten; pH 10, 25 °C; Km(Methanol) 0.018 M, kcat 0.2 s^-1, kcat/Km(Methanol) 11.67 M^-1 s^-1, concentration(NAD+) 0.0024 M
Homo sapiens: alcohol dehydrogenase (EC 1.1.1.1), ADH1B (P00325), ADH1C (P00326), ADH1C (P00326). Source: Kinetic properties of human liver alcohol dehydrogenase: oxidation of alcohols by class I isoenzymes (PMID 6342669).
  - NAD+ + Methanol => Formaldehyde + H+ + NADH; tissue liver; rate law Michaelis-Menten; pH 10, 25 °C; kcat 0.2 s^-1, concentration(NAD+) 0.0024 M, kcat/Km(Methanol) 10 M^-1 s^-1, Km(Methanol) 0.021 M
Homo sapiens: alcohol dehydrogenase (EC 1.1.1.1), ADH1C (P00326). Source: Kinetic properties of human liver alcohol dehydrogenase: oxidation of alcohols by class I isoenzymes (PMID 6342669).
  - NAD+ + Methanol => Formaldehyde + H+ + NADH; tissue liver; rate law Michaelis-Menten; pH 10, 25 °C; kcat 0.3667 s^-1, concentration(NAD+) 0.0024 M, Km(Methanol) 0.074 M, kcat/Km(Methanol) 5 M^-1 s^-1
  - NAD+ + Methanol => NADH + Formaldehyde + H+; tissue liver; rate law Michaelis-Menten; pH 10, 25 °C; concentration(NAD+) 0.0024 M, kcat 0.2333 s^-1, kcat/Km(Methanol) 8.333 M^-1 s^-1, Km(Methanol) 0.03 M
Homo sapiens: alcohol dehydrogenase (EC 1.1.1.1), ADH1A (P07327), ADH1B (P00325), ADH1A (P07327). Source: Kinetic properties of human liver alcohol dehydrogenase: oxidation of alcohols by class I isoenzymes (PMID 6342669).
  - NAD+ + Methanol => H+ + Formaldehyde + NADH; tissue liver; rate law Michaelis-Menten; pH 10, 25 °C; kcat 0.2 s^-1, kcat/Km(Methanol) 13.33 M^-1 s^-1, concentration(NAD+) 0.0024 M, Km(Methanol) 0.015 M
Homo sapiens: alcohol dehydrogenase (EC 1.1.1.1), ADH1A (P07327), ADH1C (P00326), ADH1A (P07327). Source: Kinetic properties of human liver alcohol dehydrogenase: oxidation of alcohols by class I isoenzymes (PMID 6342669).
  - Methanol + NAD+ => NADH + H+ + Formaldehyde; tissue liver; rate law Michaelis-Menten; pH 10, 25 °C; kcat/Km(Methanol) 1.333 M^-1 s^-1, kcat 0.2 s^-1, Km(Methanol) 0.15 M, concentration(NAD+) 0.0024 M
Macaca mulatta: alcohol dehydrogenase (EC 1.1.1.1), ADH1A (P28469). Source: Alpha-isoenzyme of alcohol dehydrogenase from monkey liver. Cloning, expression, mechanism, coenzyme, and substrate specificity (PMID 1618764).
  - Methanol + NAD+ => NADH + H+ + Formaldehyde; tissue liver; rate law Random Bi Bi; recombinant; pH 7.3, 30 °C; kcat 0.0071 s^-1, concentration(NAD+) 0.002 M, Km(Methanol) 0.38 M, concentration(Methanol) 0.1 to 1 M
Saimiri sciureus: alcohol dehydrogenase (EC 1.1.1.1). Source: Simian liver alcohol dehydrogenase: isolation and characterization of isoenzymes from Saimiri sciureus (PMID 7011375).
  - NAD+ + Methanol => NADH + Formaldehyde; tissue liver; rate law Michaelis-Menten; pH 10, 24.8 °C; Km(Methanol) 0.014 M, concentration(NAD+) 0.0024 M, kcat 0.2167 s^-1
  - Methanol + NAD+ => Formaldehyde + NADH; tissue liver; rate law Michaelis-Menten; pH 7.5, 24.8 °C; concentration(NAD+) 0.0024 M, kcat 0.1167 s^-1, Km(Methanol) 0.012 M
Sulfolobus solfataricus: alcohol dehydrogenase (EC 1.1.1.1), adh (P39462). Source: A novel archaebacterial NAD+-dependent alcohol dehydrogenase. Purification and properties (PMID 3115775).
  - NAD+ + Methanol => NADH + Formaldehyde; pH 8, 65 °C; kcat/Km(Methanol) 0.6667 M^-1 s^-1, Km(Methanol) 0.027 M, concentration(unknown compound) 0.0005 to 0.001 mg/ml, kcat 3.1 s^-1, concentration(NAD+) 0.001 M